Left side:
- a 2'-deoxyribonucleoside 5'-diphosphate [2'-deoxyribonucleoside 5'-diphosphate(3−)]: CHEBI:73316; formula C5H8O9P2R, charge -3; SMILES *[C@H]1C[C@H](O)[C@@H](COP(=O)([O-])OP(=O)([O-])[O-])O1
- GTP [GTP(4−)]: CHEBI:37565; formula C10H12N5O14P3, charge -4; SMILES Nc1nc2c(ncn2[C@@H]2O[C@H](COP(=O)([O-])OP(=O)([O-])OP(=O)([O-])[O-])[C@@H](O)[C@H]2O)c(=O)[nH]1
Right side:
- a 2'-deoxyribonucleoside 5'-triphosphate [2'-deoxyribonucleoside 5'-triphosphate(4−)]: CHEBI:61560; formula C5H8O12P3R, charge -4; SMILES *[C@H]1C[C@H](O)[C@@H](COP(=O)([O-])OP(=O)([O-])OP(=O)([O-])[O-])O1
- GDP [GDP(3−)]: CHEBI:58189; formula C10H12N5O11P2, charge -3; SMILES Nc1nc2c(ncn2[C@@H]2O[C@H](COP(=O)([O-])OP(=O)([O-])[O-])[C@@H](O)[C@H]2O)c(=O)[nH]1
Reaction SMILES (left to right): *[C@H]1C[C@H](O)[C@@H](COP(=O)([O-])OP(=O)([O-])[O-])O1.NC1=NC2=C(N=CN2[C@@H]2O[C@H](COP(=O)([O-])OP(=O)([O-])OP(=O)([O-])[O-])[C@@H](O)[C@H]2O)C(=O)N1>>*[C@H]1C[C@H](O)[C@@H](COP(=O)([O-])OP(=O)([O-])OP(=O)([O-])[O-])O1.NC1=NC2=C(N=CN2[C@@H]2O[C@H](COP(=O)([O-])OP(=O)([O-])[O-])[C@@H](O)[C@H]2O)C(=O)N1
Status: approved, chemically balanced.

Literature: PMID:23416111

These participants make up RHEA:79883: a 2'-deoxyribonucleoside 5'-diphosphate + GTP = a 2'-deoxyribonucleoside 5'-triphosphate + GDP
General form of 2 reaction(s):
- dADP + GTP = dATP + GDP (RHEA:79871)
- dCDP + GTP = dCTP + GDP (RHEA:79875)
